Equation: an 11beta-hydroxysteroid + NADP(+) = an 11-oxosteroid + NADPH + H(+)
Left side:
- an 11beta-hydroxysteroid [11β-hydroxy steroid]: CHEBI:35346; formula C19H31OR, charge 0; SMILES *C1CCC2C3CCC4CCCCC4(C)C3[C@@H](O)CC12C
- NADP(+) [NADP(3−)]: CHEBI:58349; formula C21H25N7O17P3, charge -3; SMILES NC(=O)c1ccc[n+]([C@@H]2O[C@H](COP(=O)([O-])OP(=O)([O-])OC[C@H]3O[C@@H](n4cnc5c(N)ncnc54)[C@H](OP(=O)([O-])[O-])[C@@H]3O)[C@@H](O)[C@H]2O)c1
Right side:
- an 11-oxosteroid [11-oxo steroid]: CHEBI:47787; formula C19H29OR, charge 0; SMILES *C1CCC2C3CCC4CCCCC4(C)C3C(=O)CC12C
- NADPH [NADPH(4−)]: CHEBI:57783; formula C21H26N7O17P3, charge -4; SMILES NC(=O)C1=CN([C@@H]2O[C@H](COP(=O)([O-])OP(=O)([O-])OC[C@H]3O[C@@H](n4cnc5c(N)ncnc54)[C@H](OP(=O)([O-])[O-])[C@@H]3O)[C@@H](O)[C@H]2O)C=CC1
- H(+) [hydron]: CHEBI:15378; formula H, charge 1; SMILES [H+]
Reaction SMILES (left to right): *C1CCC2C3CCC4CCCCC4(C)C3[C@@H](O)CC12C.NC(=O)C1=CC=C[N+]([C@@H]2O[C@H](COP(=O)([O-])OP(=O)([O-])OC[C@H]3O[C@@H](N4C=NC5=C4N=CN=C5N)[C@H](OP(=O)([O-])[O-])[C@@H]3O)[C@@H](O)[C@H]2O)=C1>>*C1CCC2C3CCC4CCCCC4(C)C3C(=O)CC12C.NC(=O)C1=CN([C@@H]2O[C@H](COP(=O)([O-])OP(=O)([O-])OC[C@H]3O[C@@H](N4C=NC5=C4N=CN=C5N)[C@H](OP(=O)([O-])[O-])[C@@H]3O)[C@@H](O)[C@H]2O)C=CC1.[H+]
Status: approved, chemically balanced.
General form of 5 reaction(s):
- corticosterone + NADP(+) = 11-dehydrocorticosterone + NADPH + H(+) (RHEA:42200)
- cortisone + NADPH + H(+) = cortisol + NADP(+) (RHEA:68616)
- 11beta-hydroxyprogesterone + NADP(+) = 11-oxoprogesterone + NADPH + H(+) (RHEA:84079)
- 11beta-hydroxyandrost-4-ene-3,17-dione + NADP(+) = androst-4-ene-3,11,17-trione + NADPH + H(+) (RHEA:86411)
- 11beta,17beta-dihydroxyandrost-4-ene-3-one + NADP(+) = 17beta-hydroxyandrost-4-ene-3,11-dione + NADPH + H(+) (RHEA:86451)

Enzymes curated in Swiss-Prot (16 proteins, 13 organisms):
- Arabidopsis thaliana (Mouse-ear cress): HSD1 (P0DKC5; physiological direction left-to-right; experimental; PMID:17074428); HSD1 (P0DKC6; experimental; PMID:17074428)
- Bos taurus (Bovine): (Q8HZJ8; physiological direction left-to-right and right-to-left; experimental; PMID:17470521)
- Cavia porcellus (Guinea pig): HSD11B1 (Q6QLL4; physiological direction left-to-right and right-to-left; experimental; PMID:10699594, PMID:19507261)
- Homo sapiens (Human): HSD11B1 (P28845; physiological direction left-to-right and right-to-left; experimental; PMID:10497248, PMID:11481269, PMID:12460758, PMID:14973125, PMID:15152005, PMID:15280030, PMID:17070044, PMID:17593962, PMID:17919905, PMID:21453287, PMID:23685396, PMID:27927697, PMID:30902677, PMID:8319583)
- Mesocricetus auratus (Golden hamster): HSD11B1 (Q6R0J2; physiological direction left-to-right and right-to-left; experimental; PMID:14973125, PMID:9632680)
- Mus musculus (Mouse): Hsd11b1 (P50172; physiological direction left-to-right and right-to-left; experimental; PMID:23415904, PMID:30902677, PMID:9405715)
- Oryctolagus cuniculus (Rabbit): HSD11B1 (Q7M3I4; physiological direction left-to-right and right-to-left; experimental; PMID:19456256, PMID:7836463)
- Pinus massoniana (Chinese red pine): (A0A140FAN3; experimental; PMID:26897709)
- Rattus norvegicus (Rat): Hsd11b1 (P16232; physiological direction left-to-right and right-to-left; experimental; PMID:12460758, PMID:14973125, PMID:2808402, PMID:8613810)
- Saimiri sciureus (Common squirrel monkey): HSD11B1 (Q29608; physiological direction left-to-right and right-to-left; experimental; PMID:8319583)
- Sesamum indicum (Oriental sesame) (Sesamum orientale): SOP3 (Q8LKV5; experimental; PMID:15331088); SOP2 (Q93W57; experimental; PMID:11950969, PMID:15331088)
- Arachis hypogaea (Peanut): STO-B (A7LB59; by similarity); STO-A (A7LB60; by similarity)
- Ovis aries (Sheep): HSD11B1 (P51975; physiological direction left-to-right and right-to-left; by similarity)

Literature: PMID:17919905, PMID:7836463, PMID:15152005, PMID:17070044, PMID:17074428, PMID:10497248

Enzyme classification: EC 1.1.1.146, 11beta-hydroxysteroid dehydrogenase
Gene Ontology function: GO:0070524 11-beta-hydroxysteroid dehydrogenase (NADP+) activity
Cross-references: MetaCyc 11-BETA-HYDROXYSTEROID-DEHYDROGENASE-RXN; KEGG R03203
Rhea entry RHEA:11388.
